# Acid stress chaperone HdeB (hdeB, b3509, UniProt P0AET2)

Organism: Escherichia coli K-12 MG1655
General function: response to pH
Specific function: Required for optimal acid stress protection, which is important for survival of enteric bacteria in the acidic environment of the host stomach. Exhibits a chaperone-like activity at acidic pH by preventing the aggregation of many different periplasmic proteins.

## Gene Ontology
Function: cellular response to stress; periplasmic space; response to pH; unfolded protein binding